(R)-2-Hydroxyacid (cpd12118) in ModelSEED biochemistry

formula C2H3O3R, charge 0, mass 75.0; SMILES *C(=O)C(O)O

Synonyms: (2R)-2-hydroxy fatty acid anion; (2R)-2-hydroxy fatty acid anions; (R)-2-Hydroxycarboxylate; (R)-2-OH-fatty acid anion; (R)-2-OH-fatty acid anions; (R)-2-hydroxy fatty acid anions; (R)-2-hydroxycarboxylic acid; D-2-hydroxyacids

KEGG C02489; MetaCyc 2R-Hydroxy-Fatty-Acids, D-2-hydroxyacids, R-3-Aryl-Lactates; ChEBI 76177

Formed in:
- H2O + (S)-2-Haloacid <=> H+ + Halide + (R)-2-Hydroxyacid (rxn06500, EC 3.8.1.10, 3.8.1.2)
- H2O + (R)-2-Haloacid <=> H+ + Halide + (R)-2-Hydroxyacid (rxn07233, EC 3.8.1.11)
- H2O + (S)-2-Haloacid <=> HX + (R)-2-Hydroxyacid (rxn14230)
- H2O + (R)-2-Haloacid <=> HX + (R)-2-Hydroxyacid (rxn14240)
- H2O + R-2-Haloacids <=> H+ + Halide + (R)-2-Hydroxyacid (rxn42113, EC 3.8.1.11)
- H2O + S-2-Haloacids <=> H+ + Halide + (R)-2-Hydroxyacid (rxn42567, EC 3.8.1.10)
- O2 + 2 H+ + Haloacetate + 2 Fe(II)-[cytochrome b5] <=> H2O + (R)-2-Hydroxyacid + 2 Fe(III)-[cytochrome b5] (rxn50894)
- 2R-HYDROPEROXY-FATTY-ACIDS + Donor-H2 <=> H2O + (R)-2-Hydroxyacid + Acceptor (rxn57486)
Consumed in:
- A + (R)-2-Hydroxyacid <=> AH2 + 2-Oxo acid (rxn39793)
- NAD + (R)-2-Hydroxyacid <=> NADH + 2 H+ + 2-Oxo acid (rxn40085, EC 1.1.1.345)
- NADP + (R)-2-Hydroxyacid <=> NADPH + 2 H+ + 2-Oxo acid (rxn40304)
- (R)-2-Hydroxyacid + C15602 <=> 2-Oxo acid + p-Hydroquinone (rxn40373, EC 1.1.5.10)
- (R)-2-Hydroxyacid + Acceptor <=> 2-Oxo-carboxylates + Donor-H2 (rxn43684, EC 1.1.99.30)
- NAD + (R)-2-Hydroxyacid <=> NADH + 2 H+ + 2-Oxo-carboxylates (rxn47113)
- NADP + (R)-2-Hydroxyacid <=> NADPH + 2 H+ + 2-Oxo-carboxylates (rxn47150, EC 1.1.1.272)
- (R)-2-Hydroxyacid + ETR-Quinones <=> H+ + 2-Oxo acid + ETR-Quinols (rxn48157, EC 1.1.5.10)
- O2 + (R)-2-Hydroxyacid <=> H2O + CO2 + Carboxylic acid (rxn55254)
- O2 + (R)-2-Hydroxyacid <=> H2O + CO2 + Fatty-Acids (rxn60441)